SER2, phosphoserine phosphatase (Saccharomyces cerevisiae S288c)

Lipid-related gene in the LIPID MAPS Proteome Database (LMP007380). Gene ID 853122. UniProt P42941.

Synonyms: -
Alternate names: phosphoserine phosphatase
EC Number: 3.1.3.3
Catalytic Activity: O-phospho-L(or D)-serine + H(2)O = L(or D)- serine + phosphate.
Cofactor: Name=Mg(2+); Xref=ChEBI:CHEBI:18420; Evidence={ECO:0000250}; Note=Binds 1 Mg(2+) ion per subunit. {ECO:0000250};
Pathway: Amino-acid biosynthesis; L-serine biosynthesis; L-serine from 3-phospho-D-glycerate: step 3/3.
Similarity: Belongs to the SerB family. {ECO:0000305}.
KEGG pathways: Biosynthesis of amino acids; Carbon metabolism; Glycine, serine and threonine metabolism; Methane metabolism
GO function: metal ion binding (IEA); phosphoserine phosphatase activity (IMP)
GO process: dephosphorylation (IMP); L-serine biosynthetic process (IMP)
Domains: HAD-like domain; HAD-superfamily hydrolase, subfamily IB, PSPase-like; Phosphoserine phosphatase SerB; Phosphoserine phosphatase, domain 2